Mechanistic model of KLF11-mediated tumor suppression and its antagonism by an oncogenic pathway
Distinct Role of Kruppel-like Factor 11 in the Regulation of Prostaglandin E2 Biosynthesis. Navtej S. Buttar, et al. J Biol Chem. 2010 Apr 9;285(15):11433-11444. PMC2857022, F7

Mechanistic model of KLF11-mediated tumor suppression and its antagonism by an oncogenic pathway. KLF11 binds to the GC-rich consensus sequences in the promoter region of cPLA2α, the key rate-limiting enzyme of the oncogenic PGE2 cascade. A, KLF11 represses the cPLA2α promoter by recruiting the chromatin remodeling complex, Sin3a-HDAC (B). As a consequence, KLF11 behaves as a tumor suppressor in Barrett's epithelial cells, at least in part, by repression of the cPLA2α-PGE2pathway. EGFR-AKT signaling, which is up-regulated in a subset of patients during carcinogenesis in Barrett's esophagus (C) phosphorylates threonine at position 56 in the R1 domain of KLF11 in the immediate vicinity of its Sin3a interacting domain (D), and reverses the KLF11-dependent repression of the cPLA2α promoter (E). Together, this model outlines mechanistic links, namely KLF11-SIN3a/HDAC-cPLA2α-PGE2 and EGFR/AKT-KLF11 (Thr-56 phosphorylation)-SIN3a/HDAC-cPLA2α-PGE2.

Candidate Homo sapiens genes, from OCR of the figure and alias matching: EGFR, PDK1, SIN3A, KLF11
